Pathway figure: Biosynthetic pathway of melanin [–]
Paper: An Updated Review of Tyrosinase Inhibitors. Te-Sheng Chang. Int J Mol Sci. 2009 Jun;10(6):2440-2475. PMC2705500, F1
Possible Homo sapiens genes, matched automatically to the figure's text: TYR

Caption: Biosynthetic pathway of melanin [–]. TYR, tyrosinase; TRP; tyrosinase related protein; dopa, 3,4-dihydroxyphenylalanine; DHICA, 5,6-dihydroxyindole-2-carboxylic acid; DHI, 5,6-dihydroxyindole; ICAQ, indole-2-carboxylic acid-5,6-quinone; IQ, indole-5,6-quinone; HBTA, 5-hydroxy-1,4-benzothiazinylalanine.
